Caption: (a) Schematic of PPA2's biological functions, as a pyrophosphatase located in the mitochondrial matrix and inner membrane. Pyrophosphate is generated by nucleotide‐dependent reactions, including DNA and RNA synthesis (including tRNA aminoacylation reactions and cAMP/cGMP synthesis), protein and lipid synthesis, and activation of fatty acids and amino acids. With Mg2+ as a cofactor, PPA2 hydrolyzes inorganic pyrophosphate (PPi) to inorganic phosphate (Pi); this reaction is inhibited by calcium. This reaction energetically favors ongoing nucleotide‐dependent reactions, and inorganic phosphate is used for phosphate metabolism. Biological roles served by PPA2 include the following: mtDNA maintenance; oxidative phosphorylation and generation of ATP; ROS (reactive oxygen species) homeostasis; mitochondrial membrane potential (ΔΨ) regulation; and possibly, communication between mitochondria and nucleus (retrograde signaling pathway). (b) BioGRID showed 49 total interactors (nodes) and 63 interactions (edges), with 48 unique interactors representing diverse mitochondrial and cellular processes (https://thebiogrid.org/117979, accessed 06/30/19)
Paper: Sudden unexpected death in asymptomatic infants due to PPA2 variants. Colin K. L. Phoon, et al. Mol Genet Genomic Med. 2020 Jan;8(1):e1008. PMC6978244, F1
Pathway figure: Schematic of PPA2's biological functions, as a pyrophosphatase located in the mitochondrial matrix and inner membrane
